MNXR203589: reaction in the MetaNetX namespace

Reaction: 2 oxidized [2Fe-2S]-[ferredoxin] + aetokthonotoxin + 2 H2O = 2 reduced [2Fe-2S]-[ferredoxin] + 5,7-dibromo-indole-3-carbonitrile + 2,3,5-tribromoindole + O2
Not balanced or not checked.
Compounds:
- oxidized [2Fe-2S]-[ferredoxin] (MNXM1089881; rheaG:10000)
- aetokthonotoxin (MNXM1128995; chebi:167886), C17H6Br5N3, charge 0, SMILES N#CC1=C(N2C(Br)=C(Br)C3=C2C=CC(Br)=C3)NC2=C(Br)C=C(Br)C=C12
- H2O (WATER; mnx:WATER), H2O, charge 0, SMILES [H]O[H]
- reduced [2Fe-2S]-[ferredoxin] (MNXM1089882; rheaG:10001)
- 5,7-dibromo-indole-3-carbonitrile (MNXM1411926; chebi:231979), C9H4Br2N2, charge 0, SMILES N#CC1=CNC2=C1C=C(Br)C=C2Br
- 2,3,5-tribromoindole (MNXM1412155; chebi:232363), C8H4Br3N, charge 0, SMILES BrC1=CC2=C(C=C1)NC(Br)=C2Br
- O2 (MNXM735438; chebi:15379), O2, charge 0, SMILES O=O

The same reaction in each source database:
- Rhea 82519: 5,7-dibromo-indole-3-carbonitrile + 2,3,5-tribromoindole + 2 reduced [2Fe-2S]-[ferredoxin] + O2 + 2 H(+) = aetokthonotoxin + 2 oxidized [2Fe-2S]-[ferredoxin] + 2 H2O
